Relations of Homo sapiens L-adenosylselenohomocysteine in Recon X, through Pathway Commons
Pathway Commons derived these pairs by rule from the database's reactions. Any PMIDs belong to those reactions, and may not test the pair.

L-adenosylselenohomocysteine is produced from L-adenosylselenomethionine [PMID 1711890]; deoxyribonucleic acid.
L-adenosylselenohomocysteine is used to produce Se-methylselenocysteine; adenosine [PMID 1711890, 7305945].